The Plastid Outer Envelope Porin of 16 kDa (OEP16) Family (TC 1.B.30)

Transporter Classification Database family. Class 1: Channels/Pores; subclass 1.B: β-Barrel Porins. Superfamily: Outer Membrane Pore-forming Protein IV (OMPP-IV) Superfamily. 6 transport systems.

1.B.30.1.1  Outer envelope porin, OEP16. Has an N-terminal 4 β-strand structure that forms the pore, and a C-terminla domain consisting of 3 α-helices (Steinkamp et al. 2000). Cation-selective channel activity for amino acids and amines has been demonstrated following reconstitution (Linke et al. 2000; Ni et al. 2011). It mediates metabolic fluxes during seed development and germination (Pudelski et al. 2012).
  Example: OEP16 of Pisum sativum [plants]
  Substrates: amine
  Protein: OEP16 (Q41050) - Outer envelope pore protein 16, chloroplastic - Pisum sativum (Garden pea) (Lathyrus oleraceus) - 4 TMS - Cell outer membrane / Multi-pass membrane protein
  PMIDs: 9256512
  Pfam: PF02466

1.B.30.1.2  Outer envelope pore protein 16-2, chloroplastic (Chloroplastic outer envelope pore protein of 16 kDa 2) (AtOEP16-2) (OEP16-2) (Outer plastid envelope protein 16-S) (AtOEP16-S) (Seeds outer plastid envelope protein 16)PlantsOP162 of Arabidopsis thaliana
  Substrates: molecule
  Protein: OEP162 (Q0WMZ5) - Outer envelope pore protein 16-2, chloroplastic - Arabidopsis thaliana (Mouse-ear cress) - Plastid / Multi-pass membrane protein
  PMIDs: 9461215, 10617198, 12649433, 16247729, 16709189, 17098851, 17202255
  Pfam: PF02466

1.B.30.2.1  OEP16-4; Tim17/Tim22/Tim23/Pmp24 family member of 136 aas
  Example: OEP16-4 of Arabidopsis thaliana [Plants]
  Substrates: molecule
  Protein: OEP164 (Q9LZH8) - Outer envelope pore protein 16-4, chloroplastic - Arabidopsis thaliana (Mouse-ear cress) - 3 TMS - Plastid / Multi-pass membrane protein

1.B.30.3.1  Hypothetical protein of 190 aas
  Example: HP of Thalassiosira pseudonana [Stramenophiles (marine diatom)]
  Protein: B8BRM2 - Predicted protein - Thalassiosira pseudonana (Marine diatom) - 4 TMS

1.B.30.4.1  Outer envelope pore protein 16-3 (OEP16-3) of 159 aas. Probable protein translocase.
  Example: OEP16-3 of Solanum lycopersicum [Plants]
  Substrates: protein polypeptide chain
  Protein: K4D2B1 - Uncharacterized protein - Solanum lycopersicum (Tomato) - 5 TMS

1.B.30.5.1  Uncharacterized protein translocase subunit of 161 aas and 4 TMSs.
  Example: UP of Galdieria sulphuraria [Red Algae]
  Substrates: protein polypeptide chain
  Protein: Gasu_63520 (M2X828) - Uncharacterized protein - Galdieria sulphuraria (Red alga) - 4 TMS